Human binge alcohol intake inhibits TLR4-MyD88 and TLR4-TRIF responses but not TLR3-TRIF pathway: HspA1A and PP1 play selective regulatory roles
Human binge alcohol intake inhibits TLR4-MyD88 and TLR4-TRIF responses but not TLR3-TRIF pathway: HspA1A and PP1 play selective regulatory roles. Sujatha Muralidharan, et al. J Immunol. ;200(7):2291-2303. PMC5860983, F11

TLR4-MyD88 signaling results in NF-κB activation and production of pro-inflammatory cytokines such as TNFα and IL-6. TLR4- and TLR3-TRIF signaling results in TBK1-induced IRF3 phosphorylation and transcription of IFNβ and RANTES. Binge alcohol exposure inhibits both branches of signaling downstream of TLR4 but not TLR3-TRIF signaling. While alcohol-induced HspA1A suppresses TLR4-MyD88 signaling, HspA1A does not regulate alcohol-mediated suppression of TLR4-TRIF IRF3 activation which is dependent on protein phosphatase, PP1.

Possible Homo sapiens genes, matched automatically to the figure's text: TLR4, TLR3, MYD88, IRF3, TNF
Possible Mus musculus genes, matched automatically to the figure's text: Tlr4, Tlr3, Myd88, Irf3, Tnf
